EC 3.5.1.88: peptide deformylase (BRENDA) (part 12 of 12)
Reaction: formyl-L-methionyl peptide + H2O = formate + methionyl peptide

Fell, J.; Steele, D.; Hatcher, T.I.; Gherman, B. Electronic effects on the reaction mechanism of the metalloenzyme peptide deformylase (2015), Theoret. Chem. Accounts, 134, 71 .
Organisms: Escherichia coli
Protein: def (P0A6K3)
Metals and ions: Fe2+ required, catalytic metal ion, bound by Cys90, His132, and His136, metalloenzyme. Fe2+ leads to the lowest activation barriers for nucleophilic attack due to the ability of Fe2+ to act as a Lewis acid and thereby to more strongly coordinate to and activate the substrate carbonyl leading to a decrease in the energy barrier for the reaction. Fe2+ function analysis by using heteroscorpionate N2Sthiolate biomimetic ligand (L) complexed to Fe2+. The high-spin state for the Fe2+-L coordination complexes here has been shown to be the ground state. Reaction of Fe2+-L with formamide leading to formation of Fe2+-L-(formate) and ammonia; preference for Fe2+ as the active site metal ion, versus, for example, Zn2+, Co2+, or N2+, despite Fe2+ being uncommon for this class of metalloenzymes and that PDF catalyzes a non-redox reaction. The difference in computed activation energies for deformylation between Fe2+, Co2+, and Zn2+ complexes with ligand L is fully consistent with experimental kinetics data for the Fe2+, Co2+, and Zn2+ forms of PDF as well as with the results from the earlier QM/MM computational studies
Function: proposed mechanism for the N-terminal deformylation reaction catalyzed by PDF, with active site residues, overview. The catallytic triad is formed by Cys90, His132, and His136. Aanalysis of activation and reaction free energies for deformylation; physiological function the metalloenzyme peptide deformylase (PDF) plays a crucial role in the biosynthesis of proteins by eubacteria, making the enzyme a promising target for antibacterial agents. In a reaction catalyzed by an Fe2+ coordination complex in the enzyme active site, PDF cleaves a formyl group from the N-terminus of nascent eubacterial proteins
Names used: PDF
KM (mM): reaction kinetics and thermodynamics, modeling, overview